Target: PGA5
Organism: Homo sapiens
Identifier: P0DJD9
Protein name: Pepsin A-5

Regulation collected from pathway and interaction resources:
1. SOX2 (Transcription factor SOX-2) induces transcription of PGA5 [TRRUST, DoRothEA confidence D; PMID 17136346]

Intercellular roles and location: intracellular, receptor, secreted